GRS2 (SGD:S000006285)
GO-CAM causal activity model. Organism: Saccharomyces cerevisiae S288C.

Annotated activities:
- GRS2 has glycine-tRNA ligase activity [PMID 21877692, PMID 22438917]
- GRS2 has no recorded biological process [GO_REF:0000015]
Other statements:
- GRS2 (located in cytoplasm) [PMID 14562095]
- GRS2 (located in cytoplasm) [PMID 21877692]